MNXR206362: reaction in the MetaNetX namespace

Reaction: 1-phosphatidyl-1D-myo-inositol 3-phosphate(3-) (MNXM1560693) + H2O (WATER) = 1-phosphatidyl-1D-myo-inositol(1-) (MNXM1564054) + phosphate (MNXM9)
Not balanced or not checked.

The same reaction in each source database:
- VMH PI3P3Pn: Water + 1-phosphatidyl-1D-myo-inositol 3-phosphate(3-) => 1-phosphatidyl-1D-myo-inositol(1-) + hydrogenphosphate
- VMH RE3270C: Water + 1-phosphatidyl-1D-myo-inositol 3-phosphate(3-) => hydrogenphosphate + 1-phosphatidyl-1D-myo-inositol(1-)
